Organism: Homo sapiens
Source: UniProt location, location

Members (4):
CD177, FOLR1, GBP5, PALM2AKAP2

Category: GPI-like-anchor